hp26695 (BioModels MODEL2404260001): genome-scale metabolic model of an unnamed organism

The model has 1000 reactions, 860 metabolites and 484 genes. Metabolites by compartment: cytosol 597, periplasm 135, extracellular space 128.
The model assigns no subsystems; reactions are grouped by the KEGG pathway of their KEGG reaction, so a group may be only a fragment of its pathway.

Subsystems (reactions, genes):
- Transport reactions: 286, 101
- Reactions with no subsystem: 183, 138
- Exchange and demand reactions: 129, 0
- Purine metabolism: 52, 32
- Pyrimidine metabolism: 35, 23
- Arginine and proline metabolism: 25, 19
- Cysteine and methionine metabolism: 22, 12
- Amino sugar and nucleotide sugar metabolism: 20, 15
- Aminoacyl-tRNA biosynthesis: 19, 22
- Phenylalanine, tyrosine and tryptophan biosynthesis: 17, 17
- Alanine, aspartate and glutamate metabolism: 15, 14
- Folate biosynthesis: 14, 9
- Glycine, serine and threonine metabolism: 14, 12
- Fructose and mannose metabolism: 13, 7
- Lysine biosynthesis: 12, 12
- Terpenoid backbone biosynthesis: 12, 9
- Methane metabolism: 12, 13
- Nicotinate and nicotinamide metabolism: 12, 8
- Porphyrin and chlorophyll metabolism: 12, 11
- Pentose phosphate pathway: 12, 9
- Ubiquinone and other terpenoid-quinone biosynthesis: 12, 8
- Glyoxylate and dicarboxylate metabolism: 11, 9
- Biotin metabolism: 11, 9
- Carbon fixation pathways in prokaryotes: 11, 11
- Pantothenate and CoA biosynthesis: 11, 8
- Pentose and glucuronate interconversions: 11, 2
- Carbon fixation in photosynthetic organisms: 10, 12
- Pyruvate metabolism: 9, 13
- Peptidoglycan biosynthesis: 9, 9
- Riboflavin metabolism: 8, 6
- One carbon pool by folate: 8, 4
- Glycolysis / Gluconeogenesis: 7, 11
- Lipopolysaccharide biosynthesis: 7, 6
- Sulfur metabolism: 6, 3
- Thiamine metabolism: 6, 5
- Valine, leucine and isoleucine biosynthesis: 6, 2
- Valine, leucine and isoleucine degradation: 5, 4
- Propanoate metabolism: 5, 7
- Fatty acid biosynthesis: 5, 7
- D-Glutamine and D-glutamate metabolism: 5, 5
- Glutathione metabolism: 5, 3
- Cyanoamino acid metabolism: 4, 3
- Nitrogen metabolism: 4, 4
- Glycerophospholipid metabolism: 4, 2
- Galactose metabolism: 4, 2
- Taurine and hypotaurine metabolism: 3, 3
- beta-Alanine metabolism: 3, 3
- Glucosinolate biosynthesis: 3, 1
- Citrate cycle (TCA cycle): 2, 2
- Synthesis and degradation of ketone bodies: 2, 3
- Lysine degradation: 2, 2
- Butanoate metabolism: 2, 3
- D-Alanine metabolism: 2, 2
- Phenylalanine metabolism: 2, 2
- Butirosin and neomycin biosynthesis: 2, 3
- Glycerolipid metabolism: 2, 1
- Novobiocin biosynthesis: 2, 2
- Ascorbate and aldarate metabolism: 2, 0
- Fatty acid degradation: 1, 1
- Benzoate degradation: 1, 1
- Tryptophan metabolism: 1, 1
- Tetracycline biosynthesis: 1, 4
- Aflatoxin biosynthesis: 1, 4
- Styrene degradation: 1, 1
- Starch and sucrose metabolism: 1, 1
- Streptomycin biosynthesis: 1, 1
- Biosynthesis of siderophore group nonribosomal peptides: 1, 0
- Tropane, piperidine and pyridine alkaloid biosynthesis: 1, 1
- Inositol phosphate metabolism: 1, 1
- Tyrosine metabolism: 1, 1
- Isoquinoline alkaloid biosynthesis: 1, 1
- Atrazine degradation: 1, 7
- Xylene degradation: 1, 1
- Zeatin biosynthesis: 1, 1
- Selenocompound metabolism: 1, 1
- Vitamin B6 metabolism: 1, 1

Biomass reaction BiomassHP published: 0.05 5-Methyltetrahydrofolate [cytosol] + 0.01665 Cardiolipin (Hpylori) [periplasm] + 0.0151 DATP C10H12N5O12P3 [cytosol] + 0.0092 DGTP C10H12N5O13P3 [cytosol] + 0.0156 DTTP C10H13N2O14P3 [cytosol] + 0.527 Glycine [cytosol] + 0.0798 L-Histidine [cytosol] + 0.298 L-Isoleucine [cytosol] + 0.499 L-Leucine [cytosol] + 0.0084 Lipopolysacharide Hp specific [periplasm] + 0.1 L-Methionine [cytosol] + 0.0873 Phosphatidylethanolamine Hp specific [cytosol] + 0.0276 Crosslinked peptidoglycan [periplasm] + 0.0183 Phosphatidylglycerol Hp specific [cytosol] + 0.167 L-Phenylalanine [cytosol] + 6e-06 Protoheme [cytosol] + 0.209 L-Proline [cytosol] + 0.003 Phosphatidylserine Hp specific [cytosol] + 0.035 Putrescine [cytosol] + 0.4325 L-Serine [cytosol] + 0.007 Spermidine [cytosol] + 3e-06 Succinyl-CoA [cytosol] + 6e-06 Thiamin [cytosol] + 0.25 L-Threonine [cytosol] + 0.019 L-Tryptophan [cytosol] + 0.105 L-Tyrosine [cytosol] + 0.003 UDPglucose [cytosol] + 0.316 L-Valine [cytosol] + 0.09 Sodium [cytosol] + 0.037 Fe2+ [cytosol] + 0.037 Iron (Fe3+) [cytosol] + 0.021 Sulfate [cytosol] + 0.033 Copper [cytosol] + 0.032 Zinc [cytosol] + 0.085 Magnesium [cytosol] + 0.059 Chloride [cytosol] + 0.053 Potassium [cytosol] + 0.051 Calcium [cytosol] + 5e-05 Acetyl-CoA [cytosol] + 0.0027 Coenzyme A [cytosol] + 0.536 L-Alanine [cytosol] + 0.0063 AMP [cytosol] + 0.127 L-Arginine [cytosol] + 0.266 L-Asparagine [cytosol] + 0.244 L-Aspartate [cytosol] + 0.195 ATP C10H12N5O13P3 [cytosol] + 6e-06 Biotin [cytosol] + 0.122 CTP C9H12N3O14P3 [cytosol] + 0.057 L-Cysteine [cytosol] + 0.0105 DCTP C9H12N3O13P3 [cytosol] + 1e-05 Flavin adenine dinucleotide oxidized [cytosol] + 0.174 L-Glutamine [cytosol] + 0.348 L-Glutamate [cytosol] + 0.13 GTP C10H12N5O14P3 [cytosol] + 5.195 H2O [cytosol] + 0.436 L-Lysine [cytosol] + 6e-06 Menaquinone 6 [cytosol] + 0.0031 Nicotinamide adenine dinucleotide [cytosol] + 0.0031 Nicotinamide adenine dinucleotide - reduced [cytosol] + 0.0028 Nicotinamide adenine dinucleotide phosphate [cytosol] + 0.0028 Nicotinamide adenine dinucleotide phosphate - reduced [cytosol] + 0.191 UTP C9H11N2O15P3 [cytosol] + 0.115 Ammonium [cytosol] => 0.0063 ADP C10H12N5O10P2 [cytosol] + 2.156 H+ [cytosol] + 0.64 Phosphate [cytosol] + 0.64 Diphosphate [cytosol]